runx2b (ZFIN:ZDB-GENE-040629-4)
GO-CAM causal activity model. Organism: Danio rerio.

Annotated activities:
- runx2b has DNA-binding transcription factor activity [direct assay, sequence similarity: PMID 15261836, PMID 16007341]
- runx2b acts causally upstream of or within positive regulation of DNA-templated transcription [direct assay: PMID 16007341, PMID 18246063]
- runx2b acts causally upstream of or within dorsal/ventral pattern formation [genetic interaction: PMID 22087291]
- runx2b acts causally upstream of or within chondrocyte differentiation [mutant phenotype: PMID 17013873]
- runx2b acts causally upstream of or within cartilage development [mutant phenotype: PMID 17013873]
- runx2b has nuclear receptor binding; input vdra [physical interaction: PMID 20236534]